Schematic illustration of the repression of the canonical AhR signaling pathway by AhRR
The aryl hydrocarbon receptor repressor – More than a simple feedback inhibitor of AhR signaling: Clues for its role in inflammation and cancer. Christoph F.A. Vogel, et al. Curr Opin Toxicol. 2017 Feb;2:109-119. PMC5621755, F1

Schematic illustration of the repression of the canonical AhR signaling pathway by AhRR. The ligand-activated AhR translocates into the nucleus, dimerizes with ARNT and binds on DRE sequences in the promoter region of AhR target genes, including CYP1A1 and AhRR. The increased expression of AhRR inhibits AhR activity as a result from the competition with AhR for dimerization with ARNT. Alternatively, the formation of an AhRR/ARNT complex may inhibit AhR function through binding on DRE sequences, which does not involve the competition for dimerization with ARNT.

Text mining of the figure suggests these Homo sapiens genes: AHR, AHRR, ARNT
